MAP9
Type: protein
Organism: Homo sapiens
Identifier: Q49MG5
Protein name: Microtubule-associated protein 9

Curated causal relations that act on it:
- AURKA (Aurora kinase A) up-regulates MAP9 by phosphorylation at Ser625 (RKQKKRHsFLESEAL).
  Evidence (PMID 17925329; Homo sapiens): Asap is a novel substrate of the oncogenic mitotic kinase aurora-a: phosphorylation on ser625 is essential to spindle formation and mitosis.
- PLK1 (Serine/threonine-protein kinase PLK1) up-regulates MAP9 by phosphorylation at Ser289 (SDENKENsFSADHVT).
  Evidence (PMID 20615875; Homo sapiens): We also demonstrate that asap is a novel substrate of plk1 phosphorylation and have identified serine 289 as the major phosphorylation site by plk1 in vivo. Asap phosphorylated on serine 289 is localized to centrosomes during mitosis, but this phosphorylation is not required for its plk1-dependent localization at the spindle poles. We show that phosphorylated asap on serine 289 contributes to spindle pole stability in a microtubule-dependent manner